Reaction: Fatty-Acids + beta-D-glucosyl-(1<->1)-sphing-4-enine = Glucocerebroside + H2O
Not balanced or not checked.
Compounds:
- Fatty-Acids (MNXM728578; seedM:cpd27058), CHO2*, charge 0, SMILES [*]C(=O)O[H]
- beta-D-glucosyl-(1<->1)-sphing-4-enine (MNXM737690; chebi:83992), C24H48NO7, charge 1, SMILES CCCCCCCCCCCCC/C=C/[C@@H](O)[C@@H]([NH3+])CO[C@@H]1O[C@H](CO)[C@@H](O)[C@H](O)[C@H]1O
- Glucocerebroside (MNXM728861; seedM:cpd00878), C25H46NO8*, charge 0, SMILES [*]C(=O)N[C@@H](CO[C@@H]1O[C@H](CO)[C@@H](O)[C@H](O)[C@H]1O)[C@H](O)/C=C/CCCCCCCCCCCCC
- H2O (WATER; mnx:WATER), H2O, charge 0, SMILES [H]O[H]

The same reaction in each source database:
- ModelSEED: H2O + Glucocerebroside = D-Glucosylsphingosine + Fatty-Acids

Names: sphingomyelin deacylase
EC numbers: 3.5.1.109 (sphingomyelin deacylase)
Source identifiers: ModelSEED rxn41368
MetaNetX MNXR184013
